Possible Homo sapiens genes, matched automatically to the figure's text: PIK3R6, AKT1, PIK3R3, AKT3, PIK3CA, AKT2, PIK3CG, PIK3CB, PIK3CD, PIK3R4, PIK3R5

Caption: Chronic exposure of cells to Cr(VI) causes ROS generation which is responsible for malignant cell transformation. Once the cells are malignant transformed, those cells exhibit activated PI3K/Akt, reduced ROS generation, and elevated levels of antioxidants and HIF-1α, resulting in reduction of mitochondrial oxidative phosphorylation and upregulations of pentose phosphate pathway, glycolysis, and glutaminolysis, leading to tumorigenesis.
Paper: Oxidative Stress and Metabolic Reprogramming in Cr(VI) Carcinogenesis. Marco Clementino, et al. Curr Opin Toxicol. 2018 Apr;8:20-27. PMC5858573, F1
Pathway figure: Oxidative Stress and Metabolic Reprogramming in Cr(VI) Carcinogenesis
